Regulon: CtsR regulon
Species: Streptococcus thermophilus CNRZ1066
Database: RegPrecise 3
Biological process: Heat shock response
Effector: Heat shock
Regulator family: CtsR
Regulator locus tag: str0076
Regulog: CtsR - Streptococcaceae
Regulator type: Transcription factor
Regulation mode: repressor
Size: 7 genes in 5 operons
Method: comparative genomics reconstruction; positions are relative to the first gene's start codon

Regulated operons:
Operon clpL
  Site: TTGGTCAGTAAAAGTCAATTTTTA at -84 (score -0.1)
  clpL (str1614): ATP-dependent Clp protease, ATP-binding subunit
Operon clpE
  Site: ATAGATTTGACCTTTTTTGACCAA at -75 (score 6.5)
  clpE (str0602): ATP-dependent Clp protease, ATP-binding subunit ClpE
Operon clpP
  Site: TTTTATTTGACCTAATTTGACTAA at -67 (score 6.2)
  clpP (str0356): ATP-dependent Clp protease proteolytic subunit (EC 3.4.21.92)
Operon groS-groL
  Site: TTTTTCTTGACTATTTTTGACTAA at -124 (score 6.7)
  groS (str0203): Heat shock protein 60 family co-chaperone GroES
  groL (str0204): Heat shock protein 60 family chaperone GroEL
Operon ctsR-clpC
  Site: ATAGTCAGTTATAGTCAAATTAGA at -38 (score -0.7)
  ctsR (str0076): Stress and heat shock response transcriptional regulator CtsR, CtsR family
  clpC (str0077): ATP-dependent Clp protease ATP-binding subunit ClpC
